EC 2.4.1.267: dolichyl-P-Glc:Man9GlcNAc2-PP-dolichol alpha-1,3-glucosyltransferase (BRENDA)
Reaction: dolichyl beta-D-glucosyl phosphate + alpha-D-Man-(1->2)-alpha-D-Man-(1->2)-alpha-D-Man-(1->3)-[alpha-D-Man-(1->2)-alpha-D-Man-(1->3)-[alpha-D-Man-(1->2)-alpha-D-Man-(1->6)]-alpha-D-Man-(1->6)]-beta-D-Man-(1->4)-beta-D-GlcNAc-(1->4)-alpha-D-GlcNAc-diphosphodolichol = alpha-D-Glc-(1->3)-alpha-D-Man-(1->2)-alpha-D-Man-(1->2)-alpha-D-Man-(1->3)-[alpha-D-Man-(1->2)-alpha-D-Man-(1->3)-[alpha-D-Man-(1->2)-alpha-D-Man-(1->6)]-alpha-D-Man-(1->6)]-beta-D-Man-(1->4)-beta-D-GlcNAc-(1->4)-alpha-D-GlcNAc-diphosphodolichol + dolichyl phosphate
Class: Transferases > Glycosyltransferases > Hexosyltransferases
Synonyms: ALG6, hALG6
KEGG pathways: N-Glycan biosynthesis
MetaCyc pathways: protein N-glycosylation initial phase (eukaryotic)
BRENDA pathways: dolichyl-diphosphooligosaccharide biosynthesis

Protein:
- Yarrowia lipolytica [De Pourcq 2012]
- haploid strain DBY640; Saccharomyces cerevisiae [Runge 1983]
- ALG6 (Q12001); Saccharomyces cerevisiae [Reiss 1996, Bloch 2020]
- ALG6 (Q9Y672); Homo sapiens [Drijvers 2010, Westphal 2002, Westphal 2003, Westphal 2000, Shrimal 2015, Zhou 2020]
- G3GZD6; Cricetulus griseus [Shrimal 2015]

Substrates and products:
- dolichyl beta-D-glucosyl phosphate + alpha-D-Man-(1->2)-alpha-D-Man-(1->2)-alpha-D-Man-(1->3)-[alpha-D-Man-(1->2)-alpha-D-Man-(1->3)-[alpha-D-Man-(1->2)-alpha-D-Man-(1->6)]-alpha-D-Man-(1->6)]-beta-D-Man-(1->4)-beta-D-GlcNAc-(1->4)-alpha-D-GlcNAc-diphospho-Dol25 -> alpha-D-Glc-(1->3)-alpha-D-Man-(1->2)-alpha-D-Man-(1->2)-alpha-D-Man-(1->3)-[alpha-D-Man-(1->2)-alpha-D-Man-(1->3)-[alpha-D-Man-(1->2)-alpha-D-Man-(1->6)]-alpha-D-Man-(1->6)]-beta-D-Man-(1->4)-beta-D-GlcNAc-(1->4)-alpha-D-GlcNAc-diphospho-Dol25 + dolichyl phosphate; Saccharomyces cerevisiae [Bloch 2020]
- dolichyl beta-D-glucosyl phosphate + alpha-D-Man-(1->2)-alpha-D-Man-(1->2)-alpha-D-Man-(1->3)-[alpha-D-Man-(1->2)-alpha-D-Man-(1->3)-[alpha-D-Man-(1->2)-alpha-D-Man-(1->6)]-alpha-D-Man-(1->6)]-beta-D-Man-(1->4)-beta-D-GlcNAc-(1->4)-alpha-D-GlcNAc-diphosphodolichol -> alpha-D-Glc-(1->3)-alpha-D-Man-(1->2)-alpha-D-Man-(1->2)-alpha-D-Man-(1->3)-[alpha-D-Man-(1->2)-alpha-D-Man-(1->3)-[alpha-D-Man-(1->2)-alpha-D-Man-(1->6)]-alpha-D-Man-(1->6)]-beta-D-Man-(1->4)-beta-D-GlcNAc-(1->4)-alpha-D-GlcNAc-diphosphodolichol + dolichyl phosphate; Saccharomyces cerevisiae [Bloch 2020]

Metals and ions:
- no evidence for metal ions in the crystal structure, nor presence of a DXD motif. Reaction is metal-ion independent; Saccharomyces cerevisiae [Bloch 2020]

Inhibitors (-):
- not inhibitory: EDTA; Saccharomyces cerevisiae [Bloch 2020]

Function:
- malfunction (alg6 mutants accumulate lipid-linked Man9GlcNAc2); Saccharomyces cerevisiae [Reiss 1996]
- malfunction (alg6-1 mutants accumulate Man9GlcNAc2-P-P-dolichol as their largest lipid-linked oligosaccharide in vivo and in vitro. alg6-1 cells are unable to transfer glucose from dolichol phosphoglucose to the unglucosylated lipid-linked oligosaccharide); Saccharomyces cerevisiae [Runge 1983]
- physiological function (ALG6 deficient MI8-5 cells express 2fold lower levels of oligosaccharyltransferase STT3B than the parental Chinese hamster ovary cells. The combination of reduced expression of STT3B and the lack of the optimal Dol-PP-GlcNAc2Man9Glc3 donor synergize to cause very severe hypoglycosylation of proteins in MI8-5 cells); Cricetulus griseus [Shrimal 2015]
- physiological function (fibroblasts from an ALG6-congenital disorders of glycosylation patient that carries the A333V mutation on the maternal ALG6 allele and the S308R and Y131H mutations on the paternal ALG6 allele assemble Dol-PP-GlcNAc2Man9 as the largest oligosaccharide donor. 3040% of oligosaccharyltransferase STT3A-dependent glycosylation sites and 20% of oligosaccharyltransferase STT3B-dependent sites are skipped in ALG6-congenital disorders of glycosylation fibroblasts); Homo sapiens [Shrimal 2015]
- physiological function (three-state mechanism, where Dol-P-Glc binds before the Man9-containing acceptor substrate, because the glucose moiety is at the bottom of the active site cavity. Donor and acceptor substrates bind sequentially and Asp69 acts as a general base that abstracts the proton of the 3-hydroxyl group of the terminal A-branch mannose of the acceptor substrate to activate it for a nucleophilic attack); Saccharomyces cerevisiae [Bloch 2020]

Source tissue:
- fibroblast; Homo sapiens [Shrimal 2015]
- MI8-5 CHO cell (CHO cell line); Cricetulus griseus [Shrimal 2015]

Variants:
- A333V (analysis of lipid-linked oligosaccharides in cultured fibroblasts indicates accumulation of Man9GlcNAc2-PP-Dol. Sequence analysis of ALG6 reveals a deletion of exon 3 (c.257 + 5G > A) in combination with a missense mutation (c.998C > T, p.Ala333Val). The patient shows skeletal dysplasia with brachytelephalangy); Homo sapiens [Drijvers 2010]
- D307A (activity is unaffected by the mutation); Saccharomyces cerevisiae [Bloch 2020]
- D69A (loss of activity); Saccharomyces cerevisiae [Bloch 2020]
- D69N (strong reduction of activity); Saccharomyces cerevisiae [Bloch 2020]
- D99A (loss of activity); Saccharomyces cerevisiae [Bloch 2020]
- D99N (activity is unaffected by the mutation); Saccharomyces cerevisiae [Bloch 2020]
- delI299/F304S (patient with three mutations in the hALG6 gene. The maternal allele has an intronic G -> A mutation resulting in skipping of exon3 (IVS3 + 5G > A). This produces a nonfunctional enzyme as shown by its inability to restore normal glycosylation in a Saccharomyces cerevisiae strain lacking a functional ALG6. The paternal allele has two mutations. One is a deletion of three bases (895–897delATA) leading to an in-frame deletion of isoleucine 299 (delI299) located in a transmembrane domain. The second mutation on the same allele 911T > C causes a F304S change. When expressed in the ALG6 deficient yeast strain, this allele restores glycosylation but the mRNA is unstable or inefficiently transcribed, contributing to the impaired glycosylation in the patient); Homo sapiens [Westphal 2000]
- E306A (activity is unaffected by the mutation); Saccharomyces cerevisiae [Bloch 2020]
- E379A (activity is unaffected by the mutation); Saccharomyces cerevisiae [Bloch 2020]
- F304S (natural variant, common polymorphism reduces the ability to rescue defective glycosylation of an alg6-deficient strain of S. cerevisiae during rapid growth, may exacerbate the clinical severity of patients with CDG1A); Homo sapiens [Westphal 2002]
- H378A (strong reduction of activity); Saccharomyces cerevisiae [Bloch 2020]
- H378D (strong reduction of activity); Saccharomyces cerevisiae [Bloch 2020]
- H378E (strong reduction of activity); Saccharomyces cerevisiae [Bloch 2020]
- Y131H (frequent natural variant, the cause of congenital disorder of glycosylation-Ic (CDG-Ic). One patient with typical CDG-Ic symptoms and a homozygous p.Tyr131His alteration in ALG6. In contrast to most CDG patients, her LLO and plasma transferrin glycosylation appeared normal. Thus, it is unclear whether Y131H causes CDG-Ic or contributes to the symptoms); Homo sapiens [Westphal 2003]

Stability:
- ALG6 is active in different detergents as well as reconstituted in lipid nanodiscs; Saccharomyces cerevisiae [Bloch 2020]

Crystal structure:
- structure of nanodisc-reconstituted apo-ALG6 at 3 A resolution. ALG6 has 14 transmembrane helices and two long loops (EL1 and EL4) that form helices in the ER lumen. The first external loop contains the catalytically essential residue Asp69; Saccharomyces cerevisiae [Bloch 2020]

Cloning:
- expressed in the ALG6 deficient yeast strain; Homo sapiens [Westphal 2000]

Application:
- medicine (single nucleotide polymorphisms ALG6 rs10889417 G>A and GALNTL4 rs12270446 G>C independently predict cutaneous melanoma disease-specific survival. The low death-risk-associated rs10889417 A allele is associated with increase in ALG6 mRNA expression levels in cultured skin fibroblasts and whole blood cells and the rs12270446 G allele is associated with decrease in GALNTL4 mRNA expression levels in skin tissues); Homo sapiens [Zhou 2020]
- synthesis (genetic engineering of N-glycan biosynthesis in Yarrowia lipolytica so that it produces Man(3)GlcNAc(2) structures on its glycoproteins. Disruption of the ALG3 gene, EC 2.4.1.258, results in modification of proteins mainly with Man(5)GlcNAc(2) and GlcMan(5)GlcNAc(2) glycans, and to a lesser extent with Glc(2)Man(5)GlcNAc(2) glycans. To avoid underoccupancy of glycosylation sites, Alg6, EC 2.4.1.267, is concomitantly overexpressed. Overexpression of the heterodimeric Aspergillus niger glucosidase II results in removal the terminal glucose residues. Overexpression of an alpha-1,2-mannosidase leads to Man(3)GlcNAc(2) structures, which are substrates for the synthesis of complex-type glycans. The final Yarrowia lipolytica strain produces proteins glycosylated with the trimannosyl core N-glycan (Man(3)GlcNAc(2)), which is the common core of all complex-type N-glycans); Yarrowia lipolytica [De Pourcq 2012]

Names used:
- ALG6; Homo sapiens, Saccharomyces cerevisiae [Drijvers 2010, Reiss 1996, Westphal 2002, Westphal 2003, Runge 1983, Zhou 2020, Bloch 2020]
- hALG6; Homo sapiens [Westphal 2000]

References:
[Drijvers 2010] Drijvers, J.M.; Lefeber, D.J.; de Munnik, S.A.; Pfundt, R.; van de Leeuw, N.; Marcelis, C.; Thiel, C.; Koerner, C.; Wevers, R.A.; Morava, E. Skeletal dysplasia with brachytelephalangy in a patient with a congenital disorder of glycosylation due to ALG6 gene mutations (2010), Clin. Genet., 77, 507-509.
[Reiss 1996] Reiss, G.; te Heesen, S.; Zimmerman, J.; Robbins, P.W.; Aebi, M. Isolation of the ALG6 locus of Saccharomyces cerevisiae required for glucosylation in the N-linked glycosylation pathway (1996), Glycobiology, 6, 493-498.
[Westphal 2002] Westphal, V.; Kjaergaard, S.; Schollen, E.; Martens, K.; Grunewald, S.; Schwartz, M.; Matthijs, G.; Freeze, H.H. A frequent mild mutation in ALG6 may exacerbate the clinical severity of patients with congenital disorder of glycosylation Ia (CDG-Ia) caused by phosphomannomutase deficiency (2002), Hum. Mol. Genet., 11, 599-604.
[Westphal 2003] Westphal, V.; Xiao, M.; Kwok, P.Y.; Freeze, H.H. Identification of a frequent variant in ALG6, the cause of congenital disorder of glycosylation-Ic (2003), Hum. Mutat., 22, 420-421.
[Runge 1983] Runge, K.W.; Huffaker, T.C.; Robbins, P.W. Two yeast mutations in glucosylation steps of the asparagine glycosylation pathway (1983), J. Biol. Chem., 259, 412-417.
[Westphal 2000] Westphal, V.; Schottstädt, C.; Marquardt, T.; Freeze, H.H. Analysis of multiple mutations in the hALG6 gene in a patient with congenital disorder of glycosylation Ic (2000), Mol. Genet. Metab., 70, 219-223.
[De Pourcq 2012] De Pourcq, K.; Tiels, P.; Van Hecke, A.; Geysens, S.; Vervecken, W.; Callewaert, N. Engineering Yarrowia lipolytica to produce glycoproteins homogeneously modified with the universal Man3GlcNAc2 N-glycan core (2012), PLoS ONE, 7, e39976.
[Shrimal 2015] Shrimal, S.; Gilmore, R. Reduced expression of the oligosaccharyltransferase exacerbates protein hypoglycosylation in cells lacking the fully assembled oligosaccharide donor (2015), Glycobiology, 25, 774-783.
[Zhou 2020] Zhou, B.; Zhao, Y.; Liu, H.; Luo, S.; Amos, C.; Lee, J.; Li, X.; Nan, H.; Wei, Q. Novel genetic variants of ALG6 and GALNTL4 of the glycosylation pathway predict cutaneous melanoma-specific survival (2020), Cancers (Basel), 12, 288 .
[Bloch 2020] Bloch, J.S.; Pesciullesi, G.; Boilevin, J.; Nosol, K.; Irobalieva, R.N.; Darbre, T.; Aebi, M.; Kossiakoff, A.A.; Reymond, J.L.; Locher, K.P. Structure and mechanism of the ER-based glucosyltransferase ALG6 (2020), Nature, 579, 443-447 .